Flavone and flavonol biosynthesis in Arabidopsis thaliana
Subsystem of Published model iRS1597, a genome-scale metabolic model of Arabidopsis thaliana. It holds 4 reactions and 3 genes.
The model file names no subsystems; reactions are grouped by the subsystem or pathway that their identifiers have in BiGG, VMH, KEGG or MetaCyc, so a group may be only a fragment of its pathway.

1. S-Adenosyl-L-methionine:3,5,7,3',4'-pentahydroxyfavone (R02157_c)
   S-Adenosyl-L-homocysteine + H+ + 3',4',5,7-Tetrahydroxy-3-methoxyflavone -> S-Adenosyl-L-methionine + Quercetin  (cytoplasm)
   Genes: OMT1

2. UDPglucose:flavonol 3-O-D-glucosyltransferase (R02158_c)
   UDP-glucose + Quercetin -> UDP + H+ + Quercetin 3-O-glucoside  (cytoplasm)
   Genes: UGT78D2

3. UDP-L-rhamnose:flavonol-3-O-D-glucoside L-rhamnosyltransferase (R04900_c)
   UDP + H+ + Rutin <-> UDP-L-rhamnose + Quercetin 3-O-glucoside  (cytoplasm)
   Genes: UGT78D1

4. UDPglucose:flavonol 3-O-D-glucosyltransferase (R06611_c)
   UDP + H+ + Astragalin -> UDP-glucose + Kaempferol  (cytoplasm)
   Genes: UGT78D2